Reaction: 3 Hydroxyphenylhexanoyl CoA (MNXM1091828) = Phenyl hexa 2 enoyl CoA (MNXM1094000) + H2O (WATER)
Not balanced or not checked.
Compounds:
- 3 Hydroxyphenylhexanoyl CoA (MNXM1091828; biggM:3hphxacoa)
- Phenyl hexa 2 enoyl CoA (MNXM1094000; biggM:phxa2coa)
- H2O (WATER; mnx:WATER), H2O, charge 0, SMILES [H]O[H]

The same reaction in each source database:
- BiGG: 3 Hydroxyphenylhexanoyl CoA = H2O H2O + Phenyl hexa 2 enoyl CoA

Names: 3 hydroxyacyl CoA dehydratase 3 hydroxyphenylhexanoyl CoA

Source identifiers: BiGG ECOAH20
MetaNetX MNXR156094
